Relations of Homo sapiens FAM83B in Comparative Toxicogenomics Database, through Pathway Commons
Gene-to-gene relations here were derived automatically, often by joining two papers through a shared chemical. They need not mean that one gene acts on the other.

FAM83B has its expression controlled by NOG [PMID 27188386].
FAM83B is affected by 17beta-estradiol [PMID 21185374, 31614463]; Aflatoxin B2 alpha [PMID 30157460]; Lactic Acid [PMID 30851411]; N(alpha)-methyl-L-tryptophan [PMID 31054353]; afimoxifene [PMID 21233418]; aflatoxin B1 [PMID 30157460]; aristolochic acid A [PMID 33212167]; benzo[a]pyrene [PMID 27901495, 30157460]; benzo[e]pyrene [PMID 30157460]; bisphenol A [PMID 31601247, 31715268]; calcitriol [PMID 16002434]; coumarin [PMID 35688186]; dorsomorphin [PMID 27188386]; estrogen [PMID 21233418]; hexadecanoic acid [PMID 28073184]; methapyrilene [PMID 30157460]; methylmercury chloride [PMID 28001369]; phenylmercury acetate [PMID 26272509]; sunitinib [PMID 31533062]; valproic acid [PMID 24383497, 26272509, 27188386, 28001369].